# ins-36
Organism: Caenorhabditis elegans

Receptors in cell-cell communication lists:
1. daf-2 (Insulin-like receptor): listed by Armingol 2022; Insulin signaling; secreted; ILP to IGFR; literature supported